Caption: Possible reaction pathways involved in catalytic conversion of cellulosic biomass to low-carbon alcohols
Paper: Mechanistic insights and catalyst design for the selective hydrogenolysis of cellulose to C2–C3 alcohols. Yuandong Cui, et al. Chem Sci. 2026 Jan 30;17(7). PMC12857050, F2
Pathway figure: Possible reaction pathways involved in catalytic conversion of cellulosic biomass to low-carbon alcohols
